Organism: Mus musculus

Receptors in cell-cell communication lists:
Cd8a (T-cell surface glycoprotein CD8 alpha chain): listed by CellChatDB v2; MHC-I signalling; cell-cell contact; KEGG: mmu04514
Cd8b1: listed by CellChatDB v2; MHC-I signalling; cell-cell contact; KEGG: mmu04514

Ligand: H2-T9